Organism: Homo sapiens

## Subunits
Serine/threonine-protein kinase 12 (AURKB, UniProt Q96GD4), EC 2.7.11.1. May be directly involved in regulating the cleavage of polar spindle microtubules and is a key regulator for the onset of cytokinesis during mitosis. Component of the chromosomal passenger complex (CPC), a complex that acts as a key regulator of mitosis. The CPC complex has essential functions at the centromere in ensuring correct chromosome alignment and segregation and is required for chromatin-induced microtubule stabilization and spindle assembly. Phosphorylates 'Ser-10' and 'Ser-28' of histone H3 during mitosis. Required for kinetochore localization of BUB1 and SGOL1
Baculoviral IAP repeat-containing protein 5 (BIRC5, UniProt O15392). Multitasking protein that has dual roles in promoting cell proliferation and preventing apoptosis. Component of a chromosome passage protein complex (CPC) which is essential for chromosome alignment and segregation during mitosis and cytokinesis. Acts as an important regulator of the localization of this complex; directs CPC movement to different locations from the inner centromere during prometaphase to midbody during cytokinesis and participates in the organization of the center spindle by associating with polymerized microtubules. The complex with RAN plays a role in mitotic spindle formation by serving as a physical scaffold to help deliver the RAN effector molecule TPX2 to microtubules. May counteract a default induction of apoptosis in G2/M phase. The acetylated form represses STAT3 transactivation of target gene promoters. May play a role in neoplasia. Inhibitor of CASP3 and CASP7. Isoform 2 and isoform 3 do not appear to play vital roles in mitosis. Isoform 3 shows a marked reduction in its anti-apoptotic effects when compared with the displayed wild-type isoform.
Borealin (CDCA8, UniProt Q53HL2). Component of the chromosomal passenger complex (CPC), a complex that acts as a key regulator of mitosis. The CPC complex has essential functions at the centromere in ensuring correct chromosome alignment and segregation and is required for chromatin-induced microtubule stabilization and spindle assembly. In the complex, it may be required to direct the CPC to centromeric DNA. Major effector of the TTK kinase in the control of attachment-error-correction and chromosome alignment.

Enzyme or complex: Chromosomal passenger complex CPC (CDCA8, AURKB, BIRC5)